carbon chlorosulfide (cpd25098) in ModelSEED biochemistry

formula CCl2S, charge 0, mass 114.0; SMILES S=C(Cl)Cl; InChIKey ZWZVWGITAAIFPS-UHFFFAOYSA-N

Synonyms: carbonothioic dichloride; dichlorothiocarbonyl; thiocarbonyl chloride; thiofosgen; thiophosgene

MetaCyc CPD-8213

Formed in:
- trichloromethanethiol <=> Cl- + carbon chlorosulfide (rxn24894)
Consumed in:
- H2S + carbon chlorosulfide => H+ + 2 Cl- + Carbon disulfide (rxn24895)
- H2O + carbon chlorosulfide <=> 2 H+ + 2 Cl- + Carbonyl sulfide (rxn24896)